SynGO synapse annotation of Lrfn3
Organism: Rattus norvegicus
Type: Gene Ontology causal activity model
Rationale: Fig.4: "SALM4 cis-interacts with SALMs 2/3/5." Fig.6: "SALM4 inhibits SALM2-dependent excitatory synapse facilitation and SALM3/5-dependent presynaptic differentiation." Fig.7: "SALM4 inhibits the interaction between SALM3/5 and LAR." Literal from abstract: "These results suggest that SALM4 negatively regulates excitatory synapses via cis inhibition of the trans-synaptic SALM3-LAR adhesion.". Experimental description: Dissociated culture is of mouse species: " Overexpressed protein is of rat species: "Full-length untagged rat SALM4 (aa 1-626) expression construct was generated by amplifying the insert from a rat brain cDNA library (BD Bioscience Clontech)"
Gene products: Lrfn3

Annotated activities:
1. activity of Lrfn3 [PMID 27480238]
   part of: regulation of synaptic membrane adhesion (occurs in glutamatergic synapse (part of hippocampal formation)) [PMID 27480238]